# PdxQ3 regulon

Organism: Pseudomonas mendocina ymp
Source: RegPrecise 3
Regulator type: Transcription factor
Size: 1 genes in 1 operons
Method: comparative genomics reconstruction; positions are relative to the first gene's start codon

Regulated operons:
- Pmen_1515. Site: GTTGTATC-(1)-ATGACAAT-(6)-ATTGTCAT at -81 (score 13.2). Genes: Pmen_1515: ThiJ/PfpI family protein.

Biological process: Metabolite transport; Pyridoxine/pyridoxal homeostasis
Regulator family: GntR/MocR
Regulator locus tag: Pmen_1514
Regulog: PdxQ3 - Pseudomonadaceae
